# T-box(His) regulon

Organism: Lactobacillus plantarum WCFS1
Source: RegPrecise 3
Regulator type: RNA regulatory element
Size: 10 genes in 1 operons
Method: comparative genomics reconstruction; positions are relative to the first gene's start codon

Regulated operons:
Operon hisZ-hisG-hisD-hisB-hisH-hisA-hisF-hisI-hisE-hisC
  Element: ATAAACGGTTGTGAT... at -408 (score 101.4)
  hisZ (lp_2561): ATP phosphoribosyltransferase regulatory subunit (EC 2.4.2.17)
  hisG (lp_2560): ATP phosphoribosyltransferase catalytic subunit (EC 2.4.2.17)
  hisD (lp_2559): Histidinol dehydrogenase (EC 1.1.1.23)
  hisB (lp_2558): Imidazoleglycerol-phosphate dehydratase (EC 4.2.1.19)
  hisH (lp_2557): Imidazole glycerol phosphate synthase amidotransferase subunit (EC 2.4.2.-)
  hisA (lp_2556): Phosphoribosylformimino-5-aminoimidazole carboxamide ribotide isomerase (EC 5.3.1.16)
  hisF (lp_2554): Imidazole glycerol phosphate synthase cyclase subunit (EC 4.1.3.-)
  hisI (lp_2553): Phosphoribosyl-AMP cyclohydrolase (EC 3.5.4.19)
  hisE (lp_2552): Phosphoribosyl-ATP pyrophosphatase (EC 3.6.1.31)
  hisC (lp_2551): Histidinol-phosphate aminotransferase (EC 2.6.1.9) @ Biosynthetic Aromatic amino acid aminotransferase beta (EC 2.6.1.57)

Biological process: Amino acid metabolism
Effector: His-tRNA
Regulator family: RF00230
Regulog: T-box(His) - Lactobacillaceae
